Reaction: Tetracenomycin D3 <-> Tetracenomycin D3 methylester (SABIO-RK)
Pathways: Biosynthesis of type II polyketide products
KEGG Reaction: R06709